# (4dxylHexNAc)1 (Gal)1 (S)1
KEGG glycan G08430

Properties:
- Mass: 447.4
- Composition: (4dxylHexNAc)1 (Gal)1 (S)1

Cross-references:
- CCSD
- GlyTouCan: G88942BT
- JCGGDB: JCGG-STR013978
